Pathway figure: The diagram of a potential signaling pathway that RACK1 regulates the cell proliferation and cell invasion in cervical cancer cells
Paper: The receptor for activated protein kinase C promotes cell growth, invasion and migration in cervical cancer. Shan Liao, et al. Int J Oncol. 2017 Nov;51(5):1497-1507. PMC5642390, F6
Automatic matches of the figure's words to Homo sapiens gene names (unchecked): RACK1, STAT1, CCND1
Automatic matches of the figure's words to Mus musculus gene names (unchecked): Rack1, Stat1, Ccnd1
